lanosteryl hexadecanoate + H2O = lanosterol + hexadecanoate + H(+)
Rhea reaction RHEA:33547

Left side:
- lanosteryl hexadecanoate [lanosteryl palmitate]: CHEBI:64975; formula C46H80O2, charge 0; SMILES CCCCCCCCCCCCCCCC(=O)O[C@H]1CC[C@]2(C)C3=C(CC[C@H]2C1(C)C)[C@]1(C)CC[C@H]([C@H](C)CCC=C(C)C)[C@@]1(C)CC3
- H2O [water]: CHEBI:15377; formula H2O, charge 0; SMILES O
Right side:
- lanosterol: CHEBI:16521; formula C30H50O, charge 0; SMILES CC(C)=CCC[C@@H](C)[C@H]1CC[C@@]2(C)C3=C(CC[C@]12C)[C@@]1(C)CC[C@H](O)C(C)(C)[C@@H]1CC3
- hexadecanoate: CHEBI:7896; formula C16H31O2, charge -1; SMILES CCCCCCCCCCCCCCCC(=O)[O-]
- H(+) [hydron]: CHEBI:15378; formula H, charge 1; SMILES [H+]
Reaction SMILES (left to right): [H][C@@]12CCC3=C(CC[C@@]4(C)[C@@]3(C)CC[C@]4([H])[C@H](C)CCC=C(C)C)[C@@]1(C)CC[C@H](OC(=O)CCCCCCCCCCCCCCC)C2(C)C.[H]O[H]>>[H][C@@]12CCC3=C(CC[C@@]4(C)[C@@]3(C)CC[C@]4([H])[C@H](C)CCC=C(C)C)[C@@]1(C)CC[C@H](O)C2(C)C.CCCCCCCCCCCCCCCC(=O)[O-].[H+]
Status: approved, chemically balanced.
Gene Ontology function: GO:0004771 sterol ester esterase activity
Specific form of: a sterol ester + H2O = a sterol + a fatty acid + H(+) (RHEA:10100)

Literature: PMID:16835446
